DOCK4 (dedicator of cytokinesis 4)
Signalling relations curated in SPIKE. Organism: Homo sapiens.

- Member of: RhoGEFs (family)
- Interacts with: HNRNPL (IP) [PMID 17353931]; YWHAB [PMID 15324660]; FASLG [PMID 19807924]